Synthesis and degradation of ketone bodies in Rickettsia helvetica
Subsystem of Lesiczka2024 - Genome-scale metabolic model of Rickettsia helvetica (BioModels MODEL2404170002), a genome-scale metabolic model of Rickettsia helvetica. It holds 3 reactions and 7 genes.
The model assigns no subsystems; reactions are grouped by the KEGG pathway of their KEGG reaction, so a group may be only a fragment of its pathway.

1. Acetyl-CoA C-acetyltransferase, EC 2.3.1.9
   2 Acetyl-CoA <=> Acetoacetyl-CoA + Coenzyme A  (cytosol)
   Genes: Ir9_Rh_00257 or Ir9_Rh_00258

2. 3-oxoacid CoA-transferase (Succinyl-CoA: acetoacetate), EC 2.8.3.5
   Acetoacetate + Succinyl-CoA <=> Acetoacetyl-CoA + Succinate  (cytosol)
   Genes: Ir9_Rh_01595 or Ir9_Rh_01597 or (Ir9_Rh_01594 and Ir9_Rh_01597) or (Ir9_Rh_01595 and Ir9_Rh_01597)

3. 3-HYDROXYBUTYRATE-DEHYDROGENASE-RXN, EC 1.1.1.30
   (R)-3-Hydroxybutanoate + Nicotinamide adenine dinucleotide <=> Acetoacetate + H+ + Nicotinamide adenine dinucleotide - reduced  (cytosol)
   Genes: Ir9_Rh_00502 or Ir9_Rh_00503

Genes: Ir9_Rh_00257, Ir9_Rh_00258, Ir9_Rh_00502, Ir9_Rh_00503, Ir9_Rh_01595, Ir9_Rh_01597, Ir9_Rh_01594